Reconstruction and Comparison of the Metabolic Potential of Cyanobacteria Cyanothece sp. ATCC 51142 and Synechocystis sp. PCC 6803
Reconstruction and Comparison of the Metabolic Potential of Cyanobacteria Cyanothece sp. ATCC 51142 and Synechocystis sp. PCC 6803. Rajib Saha, et al. PLoS One. 2012;7(10):e48285. PMC3487460, F6

(A) Nonfermentative alcohol production pathway highlighting the present and absent enzymes in Cyanothece 51142 and Synechocystis 6803, and (B) Alkane biosynthesis pathways in Cyanothece 51142 and Synechocystis 6803.
